Folate one-carbon pool in an organism that the file does not name
Subsystem of OptFlux repository model iMA871, a genome-scale metabolic model of an organism that the file does not name. It holds 8 reactions and 5 genes.

- 5,10-Methylenetetrahydrofolate_C20H23N7O6 + NAD(+)_C21H27N7O14P2 -> NADH_C21H29N7O14P2 + 5,10-Methenyltetrahydrofolate_C20H21N7O6 in the cytoplasm. Methylenetetrahydrofolate dehydrogenase (NAD+) (EC 1.5.1.15), encoded by g214561.
- H2O_H2O + 5,10-Methenyltetrahydrofolate_C20H21N7O6 <-> 10-Formyltetrahydrofolate_C20H23N7O7 in the cytoplasm. Methenyltetrahydrofolate cyclohydrolase (EC 3.5.4.9), encoded by g47150.
- H2O_H2O + 10-Formyltetrahydrofolate_C20H23N7O7 -> Tetrahydrofolate_C19H23N7O6 + Formate_CH2O2 in the cytoplasm. 5-formyltetrahydrofolate deformylase (EC 3.5.1.10), encoded by g196101.
- 5,10-Methylenetetrahydrofolate_C20H23N7O6 + NADPH_C21H30N7O17P3 -> NADP(+)_C21H28N7O17P3 + 5-Methyltetrahydrofolate_C20H25N7O6 in the cytoplasm. Methylenetetrahydrofolate reductase (NADPH) (EC 1.5.1.20), encoded by g50057.
- ATP_C10H16N5O13P3 + Formate_CH2O2 + Tetrahydrofolate_C19H23N7O6 -> ADP_C10H15N5O10P2 + Orthophosphate_H3O4P + 10-Formyltetrahydrofolate_C20H23N7O7 in the mitochondria. Formate-dihydrofolate ligase (10-Formyltetrahydrofolate synthetase, FTHFS) (Trifunctional) (EC 6.3.4.3), encoded by g47150.
- 10-Formyltetrahydrofolate_C20H23N7O7 <-> 5,10-Methenyltetrahydrofolate_C20H21N7O6 + H2O_H2O in the mitochondria. Methenyltetrahydrofolate cyclohydrolase (Trifunctional) (EC 3.5.4.9), encoded by g47150.
- 5,10-Methenyltetrahydrofolate_C20H21N7O6 + NADPH_C21H30N7O17P3 + H+ <-> NADP(+)_C21H28N7O17P3 + 5,10-Methylenetetrahydrofolate_C20H23N7O6 in the mitochondria. Methylenetetrahydrofolate dehydrogenase (NADP+) (Trifunctional) (EC 1.5.1.5), encoded by g47150.
- NADPH_C21H30N7O17P3 + H+ + 5,10-Methylenetetrahydrofolate_C20H23N7O6 -> NADP(+)_C21H28N7O17P3 + 5-Methyltetrahydrofolate_C20H25N7O6 in the mitochondria. Methylenetetrahydrofolate reductase (NADPH) (EC 1.5.1.20), encoded by g55539.

Genes: g47150, g196101, g55539, g214561, g50057